Towards Kinase Inhibitor Therapies for Fragile X Syndrome: Tweaking Twists in the Autism Spectrum Kinase Signaling Network
Towards Kinase Inhibitor Therapies for Fragile X Syndrome: Tweaking Twists in the Autism Spectrum Kinase Signaling Network. Claudio D’Incal, et al. Cells. 2022 Apr;11(8):1325. PMC9029738, F2

Schematic overview of the molecular signaling pathways in the FXS. (A) In physiological conditions, the glutamatergic pathway is activated upon binding of glutamate to the mGluR5 which is located on the postsynaptic cell membrane. A network of protein kinases and phosphatases, with their downstream signaling targets, either becomes activated or inhibited due to phosphorylation, thus regulating the activity of FMRP. Phosphorylation of FMRP results in the release of the bound mRNAs, causing protein translation. (B) Loss of FMRP causes a broad-range kinomic deregulation which results in a stronger phosphorylation of several protein kinase substrates, e.g., the GABAergic pathway is affected by loss of FMRP, because it stabilizes mRNAs of several subunits of the GABAA receptor. Loss of FMRP also causes translational imbalance with an increased synthesis of proteins such as Calcium/Calmodulin Dependent Protein Kinase II Alpha (αCaMKII), Matrix Metallopeptidase 9 (MMP9), Microtubule Associated Protein 1B (MAP1B), postsynaptic density protein 95 (PSD95), Glycogen Synthase Kinase 3 Beta (GSKβ), and Activity Regulated Cytoskeleton Associated Protein (Arc).

Possible Homo sapiens genes, matched automatically to the figure's text: MTOR, EIF4E, TSC2, TSC1, MMP9, MAP1B, GSK3B, ARC
